Pathway figure: MTG16, and other MTG family members, may play a role in the constitutive repression of both Wnt and Notch signaling pathways
Paper: Emerging Roles of MTG16 in Cell-Fate Control of Hematopoietic Stem Cells and Cancer. Nickolas Steinauer, et al. Stem Cells Int. 2017;2017:6301385. PMC5735743, F3
Automatic matches of the figure's words to Homo sapiens gene names (unchecked): CTNNB1, TCF4, MYC, NRARP

Caption: MTG16, and other MTG family members, may play a role in the constitutive repression of both Wnt and Notch signaling pathways. (a) Cell surface activation of Frizzled-family receptors attenuates the constitutive phosphorylation and degradation of β-catenin in the cytoplasm. An increase in β-catenin concentration and translocation to the nucleus convert TCF-family TFs to activators of transcription at Wnt target genes. MTG family members were shown to bind Tcf4 in vitro, and the association was abrogated in the presence of β-catenin, lending credence to the idea that MTG family members represent one of the many corepressors employed by TCF TFs in basal, inactivated states. The specific contribution of MTG16 to this pathway is controversial, and the most recent research suggests that MTGR1 carries most of the Wnt-modulatory roles in the MTG family. (b) MTG16 also interacts strongly with the intracellular domains of all four mammalian Notch receptors (N-ICD). Similar to Wnt signaling, Notch activation induces proteolytic cleavage of the intracellular portion of the receptor and translocation to the nucleus. It then converts the CSL repressor into an activator. MTG16 interacts with CSL but is displaced by N-ICD. N-ICD also directly binds MTG16, likely inducing a conformational change that inhibits MTG16:CSL interaction. Engel et al. [] demonstrated a role of endogenous MTG16 in Notch-directed T-cell differentiation from HSPCs.
